Pathway figure: Bile acid synthesis pathways
Paper: Bile Acid Signaling in Neurodegenerative and Neurological Disorders. Stephanie M. Grant, et al. Int J Mol Sci. 2020 Sep;21(17):5982. PMC7503576, F1
Possible Homo sapiens genes, matched automatically to the figure's text: CYP7A1, CYP27A1, CYP7B1, CYP8B1, GCA

Caption: Bile acid synthesis pathways. The classic pathway for bile acid synthesis occurs in the hepatocytes of the liver via 7α-hydroxylase (CYP7A1) converting cholesterol into 7α-hydroxycholesterol. Primary bile acid cholic acid (CA) is formed after subsequent conversions from sterol 12α-hydroxylase (CYP8B1) and chenodeoxycholic acid from sterol 27-hydroxylase (CYP27A1). In the alternative or acidic pathway, mitochondrial CYP27A1 in peripheral tissues convert cholesterol into 27-hydroxycholesterol. Oxysterol 7α-hydroxylase (CYP7B1) is an additional assisting enzyme in this pathway and the resulting products feed back into the liver, indicated by the red arrow feeding into the classical pathway under CYP27A1. Primary and secondary bile acids specific to rodents are listed in purple. Bile acids can become conjugated with glycine or taurine after interactions with gut flora.
